Organism: Homo sapiens

Subunits
Leukocyte surface antigen CD47 (CD47, UniProt Q08722). Has a role in both cell adhesion by acting as an adhesion receptor for THBS1 on platelets, and in the modulation of integrins. Plays an important role in memory formation and synaptic plasticity in the hippocampus (By similarity). Receptor for SIRPA, binding to which prevents maturation of immature dendritic cells and inhibits cytokine production by mature dendritic cells. Interaction with SIRPG mediates cell-cell adhesion, enhances superantigen-dependent T-cell-mediated proliferation and costimulates T-cell activation. May play a role in membrane transport and/or integrin dependent signal transduction. May prevent premature elimination of red blood cells. May be involved in membrane permeability changes induced following virus infection.
Integrin alpha-2 (ITGA2, UniProt P17301)
Integrin beta-1 (ITGB1, UniProt P05556)

Enzyme or complex: ITGA2-ITGB1-CD47 complex